Regulated entity: NOL3
Type: protein
Organism: Homo sapiens
Identifier: O60936
Protein name: Nucleolar protein 3

Curated causal relations that act on it:
1. CSNK2A1 (Casein kinase II subunit alpha) up-regulates the activity of NOL3 by phosphorylation at Thr149 (SEAVQSGtPEEPEPE).
  Evidence (PMID 12191471; Homo sapiens, HEK-293 cell): Phosphorylation of ARC at T149 Is Required for Its Antiapoptotic Effect. Here we report that the function of ARC is regulated by protein kinase CK2. ARC at threonine 149 is phosphorylated by CK2. This phosphorylation targets ARC to mitochondria. ARC is able to bind to caspase-8 only when it is localized to mitochondria but not to the cytoplasm.
2. CSNK2A2 (Casein kinase II subunit alpha') up-regulates the activity of NOL3 by phosphorylation at Thr149 (SEAVQSGtPEEPEPE).
  Evidence (PMID 12191471; Homo sapiens): Phosphorylation of ARC at T149 Is Required for Its Antiapoptotic Effect. Here we report that the function of ARC is regulated by protein kinase CK2. ARC at threonine 149 is phosphorylated by CK2. This phosphorylation targets ARC to mitochondria. ARC is able to bind to caspase-8 only when it is localized to mitochondria but not to the cytoplasm.
3. GSK3A (Glycogen synthase kinase-3 alpha) destabilizes NOL3 by phosphorylation.
  Evidence (PMID 28670266; Homo sapiens): The present study provided evidence that GSK3alpha and beta directly phosphorylates Arc, resulting in its subsequent degradation.
4. UBE3A (Ubiquitin-protein ligase E3A) destabilizes NOL3 by ubiquitination.
  Evidence (PMID 20211139; Homo sapiens): Incubation of transfected HEK293T cells with the proteasome inhibitor, MG132 blocked Ube3A mediated degradation of Arc suggesting that Ube3A degrades Arc via the ubiquitin proteasome system . The ubiquitination of Arc by Ube3A was confirmed by mass spectrometry which revealed that Ube3A catalyzed the polyubiquitination of Arc on Lysine 268 and 269 ( xref ).